MNXR150575: N-hydroxy-L-tryptophan N-monooxygenase

Reaction: N,N-dihydroxy-L-tryptophan (MNXM2696) + an oxidized flavin (MNXM729100) + H2O (WATER) = N-hydroxy-L-tryptophan (MNXM2703) + a reduced flavin (MNXM728238) + O2 (MNXM735438)
Not balanced or not checked.

The same reaction in each source database:
- MetaCyc RXN-12062 (N-hydroxy-L-tryptophan N-monooxygenase; CYP79B1; CYP79B2; CYP79B3; L-tryptophan,NADPH:oxygen oxidoreductase (N-hydroxylating); tryptophan N-hydroxylase): N2-hydroxy-L-tryptophan + dioxygen + a reduced [NADPH-hemoprotein reductase] => N2,N2-dihydroxy-L-tryptophan + an oxidized [NADPH-hemoprotein reductase] + H2O
